iAF1260: Lipopolysaccharide Biosynthesis / Recycling
Organism: Escherichia coli str. K-12 substr. MG1655
68 reactions and 47 genes.

1. Enterobacterial common antigen transferase (flippase, cytoplasm to periplasm)
   Undecaprenyl-diphospho N-acetylglucosamine-N-acetylmannosaminuronate-N-acetamido-4,6-dideoxy-D-galactose [cytosol] => Undecaprenyl-diphospho N-acetylglucosamine-N-acetylmannosaminuronate-N-acetamido-4,6-dideoxy-D-galactose [periplasm]
   Genes: wzxE [b3792]

2. Enterobacterial common antigen polymerase (periplasm)
   2 Undecaprenyl-diphospho N-acetylglucosamine-N-acetylmannosaminuronate-N-acetamido-4,6-dideoxy-D-galactose => (enterobacterial common antigen)x2 undecaprenyl-diphosphate + H+ + Undecaprenyl diphosphate  (periplasm)
   Genes: wzyE [b3793] and wzzE [b3785]

3. Enterobacterial common antigen polymerase (periplasm)
   (enterobacterial common antigen)x2 undecaprenyl-diphosphate + Undecaprenyl-diphospho N-acetylglucosamine-N-acetylmannosaminuronate-N-acetamido-4,6-dideoxy-D-galactose => (enterobacterial common antigen)x3 undecaprenyl-diphosphate + H+ + Undecaprenyl diphosphate  (periplasm)
   Genes: wzyE [b3793] and wzzE [b3785]

4. Enterobacterial common antigen polymerase (periplasm)
   (enterobacterial common antigen)x3 undecaprenyl-diphosphate + Undecaprenyl-diphospho N-acetylglucosamine-N-acetylmannosaminuronate-N-acetamido-4,6-dideoxy-D-galactose => (enterobacterial common antigen)x4 undecaprenyl-diphosphate + H+ + Undecaprenyl diphosphate  (periplasm)
   Genes: wzyE [b3793] and wzzE [b3785]

5. Enterobacterial common antigen (x4) O-antigen ligase (periplasm)
   Core oligosaccharide lipid A + (enterobacterial common antigen)x4 undecaprenyl-diphosphate => (enterobacterial common antigen)x4 core oligosaccharide lipid A + H+ + Undecaprenyl diphosphate  (periplasm)
   Genes: waaL [b3622]

6. Enterobacterial common antigen (x4) core oligosaccharide lipid A transport (periplasm to extracellular)
   (enterobacterial common antigen)x4 core oligosaccharide lipid A [periplasm] => (enterobacterial common antigen)x4 core oligosaccharide lipid A [extracellular space]

7. 3-deoxy -D-manno-octulosonic -acid 8-phosphate synthase, EC 2.5.1.55
   D-Arabinose 5-phosphate + H2O + Phosphoenolpyruvate => 3-Deoxy-D-manno-octulosonate 8-phosphate + Phosphate  (cytosol)
   Genes: kdsA [b1215]

8. 3-deoxy-manno-octulosonate-8-phosphatase, EC 3.1.3.45
   H2O + 3-Deoxy-D-manno-octulosonate 8-phosphate => 3-Deoxy-D-manno-2-octulosonate + Phosphate  (cytosol)
   Genes: kdsC [b3198]

9. 3-deoxy-manno-octulosonate cytidylyltransferase, EC 2.7.7.38
   CTP + 3-Deoxy-D-manno-2-octulosonate => CMP-3-deoxy-D-manno-octulosonate + Diphosphate  (cytosol)
   Genes: kdsB [b0918]

10. 3-deoxy-D-manno-octulosonic acid transferase, EC 2.4.99.12
   CMP-3-deoxy-D-manno-octulosonate + 2,3,2'3'-Tetrakis(beta-hydroxymyristoyl)-D-glucosaminyl-1,6-beta-D-glucosamine 1,4'-bisphosphate => CMP + H+ + KDO-lipid IV(A)  (cytosol)
   Genes: waaA [b3633]

11. 3-deoxy-D-manno-octulosonic acid transferase, EC 2.4.99.13
   CMP-3-deoxy-D-manno-octulosonate + KDO-lipid IV(A) => CMP + H+ + KDO(2)-lipid IV(A)  (cytosol)
   Genes: waaA [b3633]

12. Endotoxin Synthesis (lauroyl transferase), EC 2.3.1.241
   Dodecanoyl-ACP (n-C12:0ACP) + KDO(2)-lipid IV(A) => Acyl carrier protein + KDO(2)-lipid IV(A) with laurate  (cytosol)
   Genes: lpxL [b1054]

13. UDP-N-acetylglucosamine acyltransferase, EC 2.3.1.129
   (R)-3-Hydroxytetradecanoyl-[acyl-carrier protein] + UDP-N-acetyl-D-glucosamine <=> Acyl carrier protein + UDP-3-O-(3-hydroxytetradecanoyl)-N-acetylglucosamine  (cytosol)
   Genes: acpP [b1094] and lpxA [b0181]

14. UDP-3-O-acetylglucosamine deacetylase, EC 3.5.1.108
   H2O + UDP-3-O-(3-hydroxytetradecanoyl)-N-acetylglucosamine => Acetate + UDP-3-O-(3-hydroxytetradecanoyl)-D-glucosamine  (cytosol)
   Genes: lpxC [b0096]

15. UDP-3-O-(3-hydroxymyristoyl)glucosamine acyltransferase, EC 2.3.1.191
   (R)-3-Hydroxytetradecanoyl-[acyl-carrier protein] + UDP-3-O-(3-hydroxytetradecanoyl)-D-glucosamine => Acyl carrier protein + H+ + UDP-2,3-bis(3-hydroxytetradecanoyl)glucosamine  (cytosol)
   Genes: lpxD [b0179]

16. Lipid A disaccaride synthase, EC 2.4.1.182
   2,3-Bis(3-hydroxytetradecanoyl)-beta-D-glucosaminyl 1-phosphate + UDP-2,3-bis(3-hydroxytetradecanoyl)glucosamine => H+ + Lipid A Disaccharide + UDP  (cytosol)
   Genes: lpxB [b0182]

17. Tetraacyldisaccharide 4'kinase, EC 2.7.1.130
   ATP + Lipid A Disaccharide => ADP + H+ + 2,3,2'3'-Tetrakis(beta-hydroxymyristoyl)-D-glucosaminyl-1,6-beta-D-glucosamine 1,4'-bisphosphate  (cytosol)
   Genes: lpxK [b0915]

18. UDP-sugar hydrolase, EC 3.6.1.54
   H2O + UDP-2,3-bis(3-hydroxytetradecanoyl)glucosamine => 2 H+ + 2,3-Bis(3-hydroxytetradecanoyl)-beta-D-glucosaminyl 1-phosphate + UMP  (cytosol)
   Genes: lpxH [b0524]

19. Endotoxin Synthesis (myristoyl transferase), EC 2.3.1.243
   KDO(2)-lipid IV(A) with laurate + Myristoyl-ACP (n-C14:0ACP) => Acyl carrier protein + KDO(2)-lipid (A)  (cytosol)
   Genes: lpxM [b1855]

20. Heptosyltransferase I (LPS core synthesis), EC 2.4
   ADP-L-glycero-D-manno-heptose + KDO(2)-lipid (A) => ADP + H+ + Heptosyl-kdo2-lipidA  (cytosol)
   Genes: waaC [b3621]

21. Heptosyltransferase II (LPS core synthesis), EC 2
   ADP-L-glycero-D-manno-heptose + Heptosyl-kdo2-lipidA => ADP + H+ + Heptosyl-heptosyl-kdo2-lipidA  (cytosol)
   Genes: waaF [b3620]

22. LPS heptose kinase I (LPS core synthesis)
   ATP + Heptosyl-heptosyl-kdo2-lipidA => ADP + H+ + Phospho-heptosyl-heptosyl-kdo2-lipidA  (cytosol)
   Genes: waaP [b3630]

23. Heptosyltransferase III (LPS core synthesis)
   ADP-L-glycero-D-manno-heptose + Phospho-heptosyl-heptosyl-kdo2-lipidA => ADP + H+ + Heptosyl-phospho-heptosyl-heptosyl-kdo2-lipidA  (cytosol)
   Genes: waaQ [b3632]

24. LPS heptose kinase II (LPS core synthesis)
   ATP + Heptosyl-phospho-heptosyl-heptosyl-kdo2-lipidA => ADP + H+ + Phospho-heptosyl-phospho-heptosyl-heptosyl-kdo2-lipidA  (cytosol)
   Genes: waaY [b3625]

25. 3-deoxy-D-manno-octulosonic acid transferase III (LPS core biosynthesis)
   CMP-3-deoxy-D-manno-octulosonate + Phospho-heptosyl-phospho-heptosyl-heptosyl-kdo2-lipidA => CMP + H+ + Kdo-phospho-heptosyl-phospho-heptosyl-heptosyl-kdo2-lipidA  (cytosol)
   Genes: waaZ [b3624]

26. Rhamnosyltransferase I (LPS core biosynthesis)
   DTDP-L-rhamnose + Kdo-phospho-heptosyl-phospho-heptosyl-heptosyl-kdo2-lipidA => DTDP + H+ + Inner core oligosaccharide lipid A (E coli)  (cytosol)
   Genes: waaS [b3629]

27. Glucosyltransferase I (LPS core synthesis)
   Inner core oligosaccharide lipid A (E coli) + UDPglucose => Glucosyl-inner core oligosaccharide lipid A + H+ + UDP  (cytosol)
   Genes: waaG [b3631]

28. Galactosyltransferase I (LPS core synthesis)
   Glucosyl-inner core oligosaccharide lipid A + UDPglucose => Galactosyl-glucosyl-inner core oligosaccharide lipid A + H+ + UDP  (cytosol)
   Genes: waaB [b3628]

29. Glucosyltransferase II (LPS core synthesis)
   Galactosyl-glucosyl-inner core oligosaccharide lipid A + UDPglucose => Glucosyl-galactosyl-glucosyl-inner core oligosaccharide lipid A + H+ + UDP  (cytosol)
   Genes: waaO [b3627]

30. Glucosyltransferase III (LPS core synthesis)
   Glucosyl-galactosyl-glucosyl-inner core oligosaccharide lipid A + UDPglucose => Glucosyl-glucosyl-galactosyl-glucosyl-inner core oligosaccharide lipid A + H+ + UDP  (cytosol)
   Genes: waaJ [b3626]

31. Heptosyltransferase IV (LPS core synthesis), EC 2.4.1.56
   ADP-L-glycero-D-manno-heptose + Glucosyl-glucosyl-galactosyl-glucosyl-inner core oligosaccharide lipid A => ADP + Core oligosaccharide lipid A + H+  (cytosol)
   Genes: waaU [b3623]

32. Core oligosaccharide lipid A transport via ABC system (periplasm)
   ATP [cytosol] + Core oligosaccharide lipid A [cytosol] + H2O [cytosol] => ADP [cytosol] + Core oligosaccharide lipid A [periplasm] + H+ [cytosol] + Phosphate [cytosol]
   Genes: msbA [b0914]

33. Core oligosaccharide lipid A transport via vector (periplasm to extracellular)
   Core oligosaccharide lipid A [periplasm] => Core oligosaccharide lipid A [extracellular space]

34. Core oligosaccharide lipid A:hexadecanoate transferase (n-C16:0) (extracellular membrane)
   Core oligosaccharide lipid A + H+ + Hexadecanoate (n-C16:0) => H2O + Hepta-acylated core oligosaccharide lipid A (E. coli)  (extracellular space)
   Genes: pagP [b0622]

35. 4-amino-4-deoxy-L-arabinotransferase (LPS lipid A modification, periplasmic face of membrane))
   Core oligosaccharide lipid A + Undecaprenyl phosphate-4-amino-4-deoxy-L-arabinose => 4-Amino-4-deoxy-L-arabinose modified core oligosaccharide lipid A + Undecaprenyl phosphate  (periplasm)
   Genes: arnT [b2257]

36. Arabinose modified core oligosaccharide lipid A transport via vector (periplasm to extracellular)
   4-Amino-4-deoxy-L-arabinose modified core oligosaccharide lipid A [periplasm] => 4-Amino-4-deoxy-L-arabinose modified core oligosaccharide lipid A [extracellular space]

37. Undecaprenyl phosphate transport (cytoplasm to periplasm)
   Undecaprenyl phosphate [periplasm] => Undecaprenyl phosphate [cytosol]

38. Undecaprenyl phosphate-L-Ara4FN transferase
   Undecaprenyl phosphate + Uridine 5''-diphospho-{beta}-4-deoxy-4-formamido-L-arabinose => Undecaprenyl phosphate-4-amino-4-formyl-L-arabinose + UDP  (cytosol)
   Genes: arnC [b2254]

39. Undecaprenyl phosphate-L-Ara4FN formylase
   H2O + Undecaprenyl phosphate-4-amino-4-formyl-L-arabinose => Formate + Undecaprenyl phosphate-4-amino-4-deoxy-L-arabinose  (cytosol)

40. Transport (cytoplasm to periplasm)
   Undecaprenyl phosphate-4-amino-4-deoxy-L-arabinose [cytosol] => Undecaprenyl phosphate-4-amino-4-deoxy-L-arabinose [periplasm]

41. O16 anitgen (x4) ligase (periplasm)
   Core oligosaccharide lipid A + (O16 antigen)x4 undecaprenyl diphosphate => H+ + (O16 antigen)x4 core oligosaccharide lipid A + Undecaprenyl diphosphate  (periplasm)
   Genes: waaL [b3622]

42. O16 antigen (x4) core oligosaccharide lipid A transport (periplasm to extracellular)
   (O16 antigen)x4 core oligosaccharide lipid A [periplasm] => (O16 antigen)x4 core oligosaccharide lipid A [extracellular space]

43. Lipid A transport via ABC system (periplasm)
   ATP [cytosol] + H2O [cytosol] + KDO(2)-lipid (A) [cytosol] => ADP [cytosol] + H+ [cytosol] + KDO(2)-lipid (A) [periplasm] + Phosphate [cytosol]
   Genes: msbA [b0914]

44. Lipid A transport via vector (periplasm to extracellular)
   KDO(2)-lipid (A) [periplasm] => KDO(2)-lipid (A) [extracellular space]

45. Lipid A:hexadecanoate transferase (n-C16:0) (extracellular membrane)
   H+ + Hexadecanoate (n-C16:0) + KDO(2)-lipid (A) => H2O + Hepta-acylated KDO(2)-lipid (A)  (extracellular space)
   Genes: pagP [b0622]

46. Phosphoethanolamine transferase (c-C16:1)
   KDO(2)-lipid (A) + Phosphatidylethanolamine (dihexadec-9enoyl, n-C16:1) => 1,2-Diacyl-sn-glycerol (dihexadec-9-enoyl, n-C16:1) + Phosphoethanolamine KDO(2)-lipid (A)  (periplasm)
   Genes: eptB [b3546]

47. Phosphoethanolamine lipid A transport via vector (periplasm to extracellular)
   Phosphoethanolamine KDO(2)-lipid (A) [periplasm] => Phosphoethanolamine KDO(2)-lipid (A) [extracellular space]

48. Phosphoethanolamine transferase (c-C16:1)
   KDO(2)-lipid (A) + Phosphatidylethanolamine (dioctadec-11-enoyl, n-C18:1) => 1,2-Diacyl-sn-glycerol (dioctadec-11-enoyl, n-C18:1) + Phosphoethanolamine KDO(2)-lipid (A)  (periplasm)
   Genes: eptB [b3546]

49. Endotoxin Synthesis (palmitoleoyl ACP)
   Cis-hexadec-9-enoyl-[acyl-carrier protein] (n-C16:1) + KDO(2)-lipid IV(A) => Acyl carrier protein + KDO(2)-lipid IV(A) with palmitoleoyl  (cytosol)
   Genes: lpxP [b2378]

50. Endotoxin Synthesis (myristoyl transferase)
   KDO(2)-lipid IV(A) with palmitoleoyl + Myristoyl-ACP (n-C14:0ACP) => Acyl carrier protein + Cold adapted KDO(2)-lipid (A)  (cytosol)
   Genes: lpxM [b1855]

51. Lipid (cold) A transport via ABC system (periplasm)
   ATP [cytosol] + H2O [cytosol] + Cold adapted KDO(2)-lipid (A) [cytosol] => ADP [cytosol] + H+ [cytosol] + Cold adapted KDO(2)-lipid (A) [periplasm] + Phosphate [cytosol]
   Genes: msbA [b0914]

52. Cold lipid A transport via vector (periplasm to extracellular)
   Cold adapted KDO(2)-lipid (A) [periplasm] => Cold adapted KDO(2)-lipid (A) [extracellular space]

53. Rhamanosyl-N-acetylglucosamyl-undecaprenyl diphosphate O-acetyltransferase (LPS O16 antigen biosynthesis)
   Acetyl-CoA + Rhamanosyl-N-acetylglucosamyl-undecaprenyl diphosphate => O-acetyl-rhamanosyl-N-acetylglucosamyl-undecaprenyl diphosphate + CoA  (cytosol)
   Genes: wbbJ [b2033]

54. Glucosyltransferase I (LPS O16 antigen biosynthesis)
   O-acetyl-rhamanosyl-N-acetylglucosamyl-undecaprenyl diphosphate + UDPglucose => Glucosyl-O-acetyl-rhamanosyl-N-acetylglucosamyl-undecaprenyl diphosphate + H+ + UDP  (cytosol)
   Genes: wbbK [b2032]

55. Galactofuranosyltransferase (LPS O16 antigen biosynthesis)
   Glucosyl-O-acetyl-rhamanosyl-N-acetylglucosamyl-undecaprenyl diphosphate + UDP-D-galacto-1,4-furanose => Galactofuranosyl-glucosyl-O-acetyl-rhamanosyl-N-acetylglucosamyl-undecaprenyl diphosphate + H+ + UDP  (cytosol)
   Genes: wbbI [b2034]

56. Glucosyltransferase II (LPS O16 antigen biosynthesis)
   Galactofuranosyl-glucosyl-O-acetyl-rhamanosyl-N-acetylglucosamyl-undecaprenyl diphosphate + UDPglucose => H+ + O16 antigen undecaprenyl diphosphate + UDP  (cytosol)

57. O16 antigen (flippase, cytoplasm to periplasm)
   O16 antigen undecaprenyl diphosphate [cytosol] => O16 antigen undecaprenyl diphosphate [periplasm]
   Genes: rfbX [b2037]

58. O16 antigen polymerase (periplasm)
   2 O16 antigen undecaprenyl diphosphate => H+ + (O16 antigen)x2 undecaprenyl diphosphate + Undecaprenyl diphosphate  (periplasm)
   Genes: wbbH [b2035] and wzzB [b2027]

59. O16 antigen polymerase (periplasm)
   (O16 antigen)x2 undecaprenyl diphosphate + O16 antigen undecaprenyl diphosphate => H+ + (O16 antigen)x3 undecaprenyl diphosphate + Undecaprenyl diphosphate  (periplasm)
   Genes: wbbH [b2035] and wzzB [b2027]

60. O16 antigen polymerase (periplasm)
   (O16 antigen)x3 undecaprenyl diphosphate + O16 antigen undecaprenyl diphosphate => H+ + (O16 antigen)x4 undecaprenyl diphosphate + Undecaprenyl diphosphate  (periplasm)
   Genes: wbbH [b2035] and wzzB [b2027]

61. Sedoheptulose 7-phosphate isomerase, EC 5.3.1.28
   Sedoheptulose 7-phosphate => D-Glycero-D-manno-heptose 7-phosphate  (cytosol)
   Genes: gmhA [b0222]

62. D-glycero-D-manno-heptose 7-phosphate kinase
   ATP + D-Glycero-D-manno-heptose 7-phosphate => ADP + D-Glycero-D-manno-heptose 1,7-bisphosphate + H+  (cytosol)
   Genes: hldE [b3052]

63. D-glycero-D-manno-heptose 1,7-bisphosphate phosphatase
   D-Glycero-D-manno-heptose 1,7-bisphosphate + H2O => D-Glycero-D-manno-heptose 1-phosphate + Phosphate  (cytosol)
   Genes: gmhB [b0200]

64. D-glycero-D-manno-hepose 1-phosphate adenyltransferase, EC 2.7.7.70
   ATP + D-Glycero-D-manno-heptose 1-phosphate + H+ => ADP-D-glycero-D-manno-heptose + Diphosphate  (cytosol)
   Genes: hldE [b3052]

65. ADP-D-glycero-D-manno-heptose epimerase, EC 5.1.3.20
   ADP-D-glycero-D-manno-heptose => ADP-L-glycero-D-manno-heptose  (cytosol)
   Genes: rfaD [b3619]

66. UDP-glucuronate C-4'' decarboxylase, EC 1.1.1.305
   NAD+ + UDP-D-glucuronate => CO2 + NADH + UDP-4-keto-pyranose  (cytosol)
   Genes: arnA [b2255]

67. UDP-4''-ketopentose:UDP-4-amino-4-deoxy-L-arabinose aminotransferase, EC 2.6.1.87
   L-Glutamate + UDP-4-keto-pyranose <=> 2-Oxoglutarate + Uridine 5''-diphospho-{beta}-4-deoxy-4-amino-L-arabinose  (cytosol)
   Genes: arnB [b2253]

68. UDP-L-Ara4N formyltransferase, EC 2.1.2.13
   10-Formyltetrahydrofolate + Uridine 5''-diphospho-{beta}-4-deoxy-4-amino-L-arabinose => H+ + 5,6,7,8-Tetrahydrofolate + Uridine 5''-diphospho-{beta}-4-deoxy-4-formamido-L-arabinose  (cytosol)
   Genes: arnA [b2255]